RHEA:13341: menaquinone C(8)-methyltransferase

Enzyme classification: EC 2.1.1.350, menaquinone C(8)-methyltransferase
Equation: reduced [flavodoxin] + a menaquinone + 2 S-adenosyl-L-methionine = an 8-methylmenaquinone + oxidized [flavodoxin] + 5'-deoxyadenosine + L-methionine + S-adenosyl-L-homocysteine + 3 H(+)
Left side:
- reduced [flavodoxin]: GENERIC:10622; reactive part FMNH2 (CHEBI:57618)
- a menaquinone: POLYMER:9537; formula C11H8O2(C5H8)n, charge (0)(0)n; polymer of CHEBI:16374
- 2 x S-adenosyl-L-methionine [S-adenosyl-L-methionine zwitterion]: CHEBI:59789; formula C15H23N6O5S, charge 1; SMILES C[S+](CC[C@H]([NH3+])C(=O)[O-])C[C@H]1O[C@@H](n2cnc3c(N)ncnc32)[C@H](O)[C@@H]1O
Right side:
- an 8-methylmenaquinone: POLYMER:14968; formula C12H10O2(C5H8)n, charge (0)(0)n; polymer of CHEBI:142110
- oxidized [flavodoxin]: GENERIC:10623; reactive part FMN (CHEBI:58210)
- 5'-deoxyadenosine: CHEBI:17319; formula C10H13N5O3, charge 0; SMILES C[C@H]1O[C@@H](n2cnc3c(N)ncnc32)[C@H](O)[C@@H]1O
- L-methionine [L-methionine zwitterion]: CHEBI:57844; formula C5H11NO2S, charge 0; SMILES CSCC[C@H]([NH3+])C(=O)[O-]
- S-adenosyl-L-homocysteine [S-adenosyl-L-homocysteine zwitterion]: CHEBI:57856; formula C14H20N6O5S, charge 0; SMILES Nc1ncnc2c1ncn2[C@@H]1O[C@H](CSCC[C@H]([NH3+])C(=O)[O-])[C@@H](O)[C@H]1O
- 3 x H(+) [hydron]: CHEBI:15378; formula H, charge 1; SMILES [H+]
Status: approved, chemically balanced.
Cross-references: MetaCyc RXN-18515; KEGG R12238

Literature: PMID:28164386
